Relations of Homo sapiens MOCS2 in Comparative Toxicogenomics Database, through Pathway Commons
This database curates links between chemicals and genes. Its gene-to-gene pairs are inferred by rule, often only because both genes are linked to the same chemical, so the cited papers may not show a direct effect.

MOCS2 has its state changed by AQP7 [PMID 11972053, 32406909]; AQP9 [PMID 11972053, 19341753, 32406909]; AS3MT [PMID 28537708, 32406909]; CTSL [PMID 23968587, 32406909]; GSTO1 [PMID 16930657, 32406909]; PNP [PMID 12928150, 19248796, 32406909]; SLCO1B1 [PMID 16479312, 32406909].
MOCS2 is affected by Zinc deficiency [PMID 22171008]; acrylamide [PMID 32763439]; aflatoxin B1 [PMID 27153756]; all-trans-retinoic acid [PMID 33167477]; aristolochic acid A [PMID 33212167]; arsenite(3-) [PMID 32406909]; benzo[a]pyrene [PMID 27901495]; bisphenol A [PMID 20678512, 25181051]; cadmium atom [PMID 35301059]; cisplatin [PMID 27392435]; copper(II) sulfate [PMID 19549813]; cyclosporin A [PMID 25562108]; doxorubicin [PMID 29803840]; hydrogen peroxide [PMID 18951874]; methylmercury chloride [PMID 23103053, 28001369]; quercetin [PMID 21632981]; trichostatin A [PMID 24935251]; valproic acid [PMID 23179753, 27188386, 29154799]; vorinostat [PMID 27188386].
MOCS2 is in a complex with G3BP1.